Organism: Arabidopsis thaliana
Source: AGRIS AtRegNet

Activated targets (1):
- IRX3 (AT5G17420), Cellulose synthase family protein: direct, Kim et al.

Regulon: ZAT7 regulon
Regulator gene: AT3G46090, C2H2 and C2HC zinc fingers superfamily protein
